2-keto-3-deoxy-D-glycero-D-galacto-nononate (cpd22792) in ModelSEED biochemistry

formula C9H15O9, charge -1, mass 268.0; SMILES O=C([O-])C1(O)C[C@H](O)[C@@H](O)[C@H]([C@H](O)[C@H](O)CO)O1; InChIKey CLRLHXKNIYJWAW-QBTAGHCHSA-M

Synonyms: 2-keto-3-deoxy-D-glycero-D-galacto-nononic acid; 3-deoxy-D-glycero-D-galacto-non-2-ulopyranosonate; 3-deoxy-D-glycero-D-galacto-non-2-ulopyranosonic acid; 3-deoxy-D-glycero-D-galacto-nononate; 3-deoxy-D-glycero-D-galacto-nononic acid; 3-deoxy-D-glycero-D-galacto-nonulosonate; 3-deoxy-D-glycero-D-galacto-nonulosonic acid; CPD-10734

MetaCyc CPD-10734

Formed in:
- H2O + 2-keto-3-deoxy-D-glycero-D-galacto-nononate-9-phosphate => Phosphate + 2-keto-3-deoxy-D-glycero-D-galacto-nononate (rxn25967, EC 3.1.3.103)
Consumed in:
- CTP + 2-keto-3-deoxy-D-glycero-D-galacto-nononate => PPi + CMP-2-keto-3-deoxy-D-glycero-D-galacto-nononate (rxn25968, EC 2.7.7.92)